Reaction: menaquinol-12 + Acceptor = menaquinone-12 + a reduced two electron carrier
Not balanced or not checked.
Compounds:
- menaquinol-12 (MNXM12231; chebi:84550), C71H106O2, charge 0, SMILES CC(C)=CCC/C(C)=C/CC/C(C)=C/CC/C(C)=C/CC/C(C)=C/CC/C(C)=C/CC/C(C)=C/CC/C(C)=C/CC/C(C)=C/CC/C(C)=C/CC/C(C)=C/CC/C(C)=C/CC1=C(C)C(O)=C2C=CC=CC2=C1O
- Acceptor (MNXM8975; keggC:C00028)
- menaquinone-12 (MNXM19278; metacycM:CPD-9722), C71H104O2, charge 0, SMILES CC(C)=CCC/C(C)=C/CC/C(C)=C/CC/C(C)=C/CC/C(C)=C/CC/C(C)=C/CC/C(C)=C/CC/C(C)=C/CC/C(C)=C/CC/C(C)=C/CC/C(C)=C/CC/C(C)=C/CC1=C(C)C(=O)C2=C(C=CC=C2)C1=O
- a reduced two electron carrier (MNXM36; metacycM:Donor-H2), H4*, charge 0, SMILES [H][*]([H])([H])[H]

The same reaction in each source database:
- MetaCyc: menaquinol-12 + an oxidized electron carrier = menaquinone-12 + a reduced two electron carrier
- ModelSEED: Acceptor + MKH2-12 = MK-12 + Donor-H2

Names: RXN-11161.c

Source identifiers: MetaCyc RXN-11161, ModelSEED rxn21447
MetaNetX MNXR116748
